CLN6: innate immunity interactions
Curated in InnateDB. Organism: Homo sapiens.

- RNF2 (RING1B) physically associates with CLN6 (physical association). coimmunoprecipitation, epithelial cell, prostate gland, PMID 24457600